Relations of Homo sapiens NR0B1 in Comparative Toxicogenomics Database, through Pathway Commons
This database curates links between chemicals and genes. Its gene-to-gene pairs are inferred by rule, often only because both genes are linked to the same chemical, so the cited papers may not show a direct effect.

NR0B1 controls expression of CYP2B6 [PMID 22896671].
NR0B1 has its expression controlled by NOG [PMID 27188386]; TGFB1 [PMID 30165855].
NR0B1 has its state changed by ADIPOQ [PMID 19081562, 29389661, 32088792]; AKR1C3 [PMID 19010312, 20036328, 29389661, 32088792]; BMP15 [PMID 22366471, 29389661, 32088792]; BMP2 [PMID 23313114, 29389661, 32088792]; CGA [PMID 19501113, 20378682, 22451503, 29389661, 32088792]; CGB3 [PMID 8263139, 18191855, 19368227, 20130263, 22429990, 22461451 and 3 more]; CGB5 [PMID 8263139, 18191855, 19368227, 20130263, 22429990, 22461451 and 3 more]; CGB8 [PMID 8263139, 18191855, 19368227, 20130263, 22429990, 22461451 and 3 more]; COMT [PMID 15288375, 29389661, 32088792]; CYP19A1 [PMID 9435150, 16024248, 16030167, 16054388, 16569475, 21259292 and 5 more]; CYP1A1 [PMID 29389661, 31374317, 32088792]; CYP2C19 [PMID 9714305, 29389661, 32088792]; ESR1 [PMID 16061840, 29389661, 32088792]; ESRRA [PMID 20351196, 29389661, 32088792]; FGF8 [PMID 29389661, 32088792]; FGF9 [PMID 22798350, 29389661, 32088792]; FSHB [PMID 8263139, 17028438, 18535249, 19081562, 19501113, 22067323 and 13 more]; GDF9 [PMID 22366471, 29389661, 32088792]; HSD17B1 [PMID 16054388, 18855374, 29389661, 32088792]; HSD17B12 [PMID 16166196, 17280614, 17641292, 29389661, 32088792]; HSD17B2 [PMID 16054388, 29389661, 32088792]; HSD17B4 [PMID 16054388, 29389661, 32088792]; HSD17B7 [PMID 16054388, 29389661, 32088792]; IGF1 [PMID 17656051, 19081562, 21239528, 21315524, 22798350, 23152920 and 3 more]; IGF2 [PMID 24055520, 29389661, 32088792].
NR0B1 has its state changed by LHB [PMID 8263139, 19394185, 23433069, 29389661, 32088792]; NAMPT [PMID 23315983, 29389661, 32088792]; PRL [PMID 2943108, 12650681, 29389661, 32088792]; SULT1E1 [PMID 29389661, 32088792]; TGFB1 [PMID 18635743, 29389661, 32088792]; TNF [PMID 16030167, 29389661, 32088792].
NR0B1 is affected by 1-chloro-2,4-dinitrobenzene [PMID 20146380]; 17beta-estradiol [PMID 21632026, 29389661, 30165855, 31646340, 32088792, 32622090]; 17beta-hydroxy-17-methylestra-4,9,11-trien-3-one [PMID 28751236]; 1alpha,25-dihydroxy-2beta-(3-hydroxypropoxy)vitamin D3 [PMID 20947021]; 4,4'-sulfonyldiphenol [PMID 28751236, 29389661]; CGP 52608 [PMID 28238834]; N(alpha)-methyl-L-tryptophan [PMID 31054353]; S-(1,2-dichlorovinyl)-L-cysteine [PMID 35811015]; T-2 toxin [PMID 22982764]; aflatoxin B1 [PMID 27153756]; all-trans-retinoic acid [PMID 21934132, 30329139, 30476341]; alternariol [PMID 23665424]; arsenite(3-) [PMID 19716837, 31646340]; benzo[a]pyrene [PMID 27901495]; bisphenol A [PMID 28751236]; butanal [PMID 26079696]; cadmium atom [PMID 31646340]; cisplatin [PMID 27392435]; colforsin daropate hydrochloride [PMID 20726872]; cyclosporin A [PMID 27989131]; cyproterone acetate [PMID 28751236]; diethylstilbestrol [PMID 32088792]; dorsomorphin [PMID 27188386]; enniatin [PMID 25625232]; ethylparaben [PMID 37690743].
NR0B1 is affected by fulvestrant [PMID 31646340]; lead(0) [PMID 19921347]; lipopolysaccharide [PMID 35811015]; methylarsonous acid [PMID 19716837]; mycotoxin [PMID 23665424]; paracetamol [PMID 26690555]; phenols [PMID 23561572]; phenylmercury acetate [PMID 26272509, 27188386]; polychlorobiphenyl [PMID 21334430]; propanal [PMID 26079696]; silicon dioxide [PMID 25351596]; silver molecular entity [PMID 29703973]; tamoxifen [PMID 23665804]; temozolomide [PMID 31758290]; valproic acid [PMID 20726872, 24935251, 29154799, 35594946].
NR0B1 is in a complex with AR; ESR1; NR1I3; RORA; RXRA; VDR.